dimeric rubrofusarin-9-hydroxyrubrofusarin (cpd35522) in ModelSEED biochemistry

formula C30H19O11, charge -3, mass 558.497; SMILES COc1cc2cc3oc(C)cc(=O)c3c([O-])c2c([O-])c1-c1c(OC)c(O)c2cc3oc(C)cc(=O)c3c([O-])c2c1O; InChIKey NLGXJQVKDXFHON-UHFFFAOYSA-K

MetaCyc CPD-18247

Formed in:
- O2 + H+ + NADH-P-OR-NOP + dimeric rubrofusarin <=> H2O + NAD-P-OR-NOP + dimeric rubrofusarin-9-hydroxyrubrofusarin (rxn45630)
Consumed in:
- NAD-P-OR-NOP + dimeric rubrofusarin-9-hydroxyrubrofusarin <=> H+ + NADH-P-OR-NOP + fuscofusarin (rxn48561)